MNXR204409: reaction in the MetaNetX namespace

Reaction: 9,10-DHOME (MNXM1371824) [side 1] + H(+) (MNXM1) [side 2] + ADP (MNXM40333) [side 2] + phosphate (MNXM9) [side 2] = 9,10-DHOME (MNXM1371824) [side 2] + ATP (MNXM3) [side 2] + H2O (WATER) [side 2]
Mass and charge balanced. Transport between compartments.
Compounds:
- 9,10-DHOME (MNXM1371824; hmdb:HMDB0004704), C18H34O4, charge 0, SMILES CCCCC/C=C\C[C@@H](O)[C@H](O)CCCCCCCC(=O)O
- H(+) (MNXM1; mnx:PROTON), H, charge 1, SMILES [H+]
- ADP (MNXM40333; chebi:456216), C10H12N5O10P2, charge -3, SMILES NC1=NC=NC2=C1N=CN2[C@@H]1O[C@H](COP(=O)([O-])OP(=O)([O-])[O-])[C@@H](O)[C@H]1O
- phosphate (MNXM9; chebi:43474), HO4P, charge -2, SMILES [H]OP(=O)([O-])[O-]
- ATP (MNXM3; chebi:30616), C10H12N5O13P3, charge -4, SMILES NC1=NC=NC2=C1N=CN2[C@@H]1O[C@H](COP(=O)([O-])OP(=O)([O-])OP(=O)([O-])[O-])[C@@H](O)[C@H]1O
- H2O (WATER; mnx:WATER), H2O, charge 0, SMILES [H]O[H]

The same reaction in each source database:
- VMH CE2047te: Water [cytosol] + ATP [cytosol] + 9,10-hydroxyoctadec-12(Z)-enoate [cytosol] => h [cytosol] + ADP [cytosol] + hydrogenphosphate [cytosol] + 9,10-hydroxyoctadec-12(Z)-enoate [extracellular]
